Reaction class: C1a-C1a:C1y+*-*+C2c:*-*; C1x-C1b:C1y+*-*+C2b:C1x-C1b; C1x-C1b:C1z+*-*+C2b:C1x-C1b; C1y-C2b:C1a+C1y+*-*+*+C1b:C1y-C2c; C1y-C2b:C1y+C2y+*-*+*+C1b:C1z-C2c; C1y-C2b:C1z-*:C1x+C1z-C1b+C2c; C1y-C2b:C1z-*:C1x+C1z-C1b+C2c; C1y-C2c:C1x+*-*+C1a:C1a+C1y-C1a+C2b; C1z-C1z:C1y+*-*+O2x:C1a+C1a+C1y-C1a+C1a+C1y; C1z-C2c:C1x-*:C1a+C1x+C1y-C1a+C1b+C2b; C1z-C2c:C1y-*:C1a+C1x+C1y-C1a+C1b+C2b; C1z-C2c:C1z-*:C1a+C1x+C1y-C1a+C1b+C2b; C1z-C2c:C1z-*:C1a+C1x+C2y-C1a+C1b+C2b; C2x-C1b:*-*:C1x+C2y-C1b+C2b; C2y-C2b:C1y-*:C1z+C2x-C2c+C1b; O1a-O2x:*-C1z:C1y-C1y
KEGG reaction class RC01862 (atom-type changes at the reaction centre, the different atoms and the matched atoms)

Substrate-product pairs
* (S)-2,3-Epoxysqualene / alpha-Amyrin

Reactions
* (S)-2,3-Epoxysqualene <=> alpha-Amyrin (R06471)

Pathways
* Sesquiterpenoid and triterpenoid biosynthesis (rn00909)

Orthologs
* lupeol synthase 2 [EC:5.4.99.39 5.4.99.40 5.4.99.41] (K15815)
* alpha/beta-amyrin synthase [EC:5.4.99.40 5.4.99.39] (K20658)
* delta/alpha/beta-amyrin synthase [EC:5.4.99.55 5.4.99.40 5.4.99.39] (K21928)
